Ortholog: complement C1q and tumor necrosis factor-related protein 2
KEGG ortholog K24211
Symbol: C1QTNF2

Functional classification:
- KEGG Orthology (KO) > Brite Hierarchies > Protein families: signaling and cellular processes > Domain-containing proteins not elsewhere classified
- Domain-containing proteins not elsewhere classified > C1q domain-containing proteins > Adiponectin / short collagen group proteins

Genes in model organisms:
- Homo sapiens (human): C1QTNF2
- Mus musculus (house mouse): C1qtnf2
- Rattus norvegicus (rat): C1qtnf2
- Danio rerio (zebrafish): c1qtnf2

References:
- Wong GW et al. A family of Acrp30/adiponectin structural and functional paralogs. Proc Natl Acad Sci U S A 101:10302-7 (2004) doi:10.1073/pnas.0403760101
